Relations of Homo sapiens MSMO1 in Comparative Toxicogenomics Database, through Pathway Commons
Pathway Commons computed the links between genes from records about chemicals. Many just mean that two genes share a chemical or a treatment in the cited papers.

MSMO1 controls consumption of 1alpha,25-dihydroxy-2beta-(3-hydroxypropoxy)vitamin D3 [PMID 26038696].
MSMO1 controls expression of RPS6 [PMID 23125191].
MSMO1 controls production of 14-demethyllanosterol [PMID 23125191]; 5alpha-cholest-7-en-3beta-ol [PMID 23125191]; zymosterol [PMID 23125191].
MSMO1 is affected by (+)-catechin [PMID 24763279]; (-)-epigallocatechin 3-gallate [PMID 22079256]; 17beta-estradiol [PMID 22574217]; 17beta-hydroxy-5alpha-androstan-3-one [PMID 29458080, 29581250]; 2,3,7,8-tetrachlorodibenzodioxine [PMID 16054898, 20959002, 21215274, 21802500, 32109520, 34747641]; 2-methylcholine [PMID 21179406]; 22-Hydroxycholesterol [PMID 19426978]; 4,4'-sulfonyldiphenol [PMID 31601247, 34186270]; 5-aza-2'-deoxycytidine [PMID 19194470, 23300844]; 8-Br-cAMP [PMID 22079614]; Archazolid B [PMID 25218289]; Arsenic Trioxide [PMID 15894607, 29266867]; Bisphenol B [PMID 34186270]; CGP 52608 [PMID 28238834]; Dasatinib [PMID 29266867]; Ganoderic acid A [PMID 29852127]; Lactic Acid [PMID 30851411]; N(alpha)-methyl-L-tryptophan [PMID 31054353]; Nicotine [PMID 23416264]; O-methyleugenol [PMID 32234424]; Resveratrol [PMID 12002526]; T-2 toxin [PMID 34581912]; Yessotoxin [PMID 30679557]; aflatoxin B1 [PMID 22100608, 27153756]; all-trans-retinoic acid [PMID 15894607, 33167477].
MSMO1 is affected by aristolochic acid A [PMID 33212167]; azathioprine [PMID 22623647]; benzo[a]pyrene [PMID 21632981, 21871943, 26238291, 27901495, 32234424]; bis(2-ethylhexyl) phthalate [PMID 31163220]; bisphenol A [PMID 25181051, 25270620, 26364221, 29275510, 30566610, 30903817 and 2 more]; bisphenol F [PMID 34186270]; cadmium dichloride [PMID 26472689]; calcitriol [PMID 21592394, 26485663]; capsaicin [PMID 18533110]; celastrol [PMID 17010675]; cetrorelix [PMID 18160741]; chromium(6+) [PMID 30690063]; cisplatin [PMID 23300844, 24280081, 27594783]; copper(II) sulfate [PMID 12860252, 19549813]; cyclosporin A [PMID 20106945, 25562108, 27344345, 27989131]; cylindrospermopsin [PMID 24921660]; dicrotophos [PMID 28302478]; diuron [PMID 35967413]; doxorubicin [PMID 29803840]; epoxiconazole [PMID 34182286, 35436446]; ethyl methanesulfonate [PMID 23649840]; fenfluramine [PMID 22140631]; fluoxetine [PMID 37386098]; formaldehyde [PMID 23649840]; gedunin [PMID 17010675].
MSMO1 is affected by hydrogen peroxide [PMID 20044591]; indometacin [PMID 17401462]; iron dichloride [PMID 35984750]; isotretinoin [PMID 20436886]; leflunomide [PMID 19751817, 28988120]; lucanthone [PMID 21148553]; methyl methanesulfonate [PMID 23649840, 26011545]; methylarsonous acid [PMID 23487506, 24625837]; methylmercury chloride [PMID 23179753, 27188386]; methylparaben [PMID 31745603]; nickel dichloride [PMID 17312168]; obeticholic acid [PMID 27939613]; paracetamol [PMID 22230336, 29067470, 32479839, 33387578]; perfluorononanoic acid [PMID 32588087]; perfluorooctane-1-sulfonic acid [PMID 19162173, 32588087, 36864359]; perfluorooctanoic acid [PMID 23978341]; phenylpropanolamine [PMID 27756839]; picoxystrobin [PMID 33512557]; piroxicam [PMID 21858171]; potassium chromate [PMID 22079256, 22714537]; progesterone [PMID 18070364, 23012394, 23018184]; propiconazole [PMID 21278054, 28970091, 29337257, 36291160]; quercetin [PMID 21632981]; quinolin-8-ol [PMID 21632981]; rotenone [PMID 33512557].
MSMO1 is affected by silicon dioxide [PMID 25895662]; sodium arsenite [PMID 25524072, 28589171, 34032870]; sulindac sulfide [PMID 12734198]; sunitinib [PMID 31533062]; tebuconazole [PMID 28970091, 29337257, 36291160]; temozolomide [PMID 31758290]; testosterone [PMID 21592394, 33359661]; testosterone enanthate [PMID 18160741]; thapsigargin [PMID 22378314]; torkinib [PMID 30679557]; tunicamycin [PMID 22378314, 29453283]; valproic acid [PMID 17292431, 17963808, 22045034, 23179753, 25979313, 27188386]; vorinostat [PMID 27188386]; xylitol [PMID 32275922]; zoledronic acid [PMID 24714768].
MSMO1 is in a complex with RORA.